iEC1364_W: superoxide radicals degradation
Organism: Escherichia coli W
1 reaction and 1 gene.
The model file names no subsystems; reactions are grouped by the subsystem or pathway that their identifiers have in BiGG, VMH, KEGG or MetaCyc, so a group may be only a fragment of its pathway.

reaction | equation | compartment | EC | gene rule | PMID
SPODMpp: Superoxide dismutase | 2 H+ + 2 Superoxide anion → Hydrogen peroxide + O2 | periplasm | 1.15.1.1 | sodC | - Closed in the default model.